Bufadienolide
KEGG compound C16921

[Properties]
  Formula: C24H34O2
  Exact mass: 354.2559
  Mol weight: 354.52

[Cross-references]
  CAS: 29565-35-3
  PubChem: 96023413
